Organism: Thermococcus kodakarensis (strain ATCC BAA-918 / JCM 12380 / KOD1) (Pyrococcus kodakaraensis (strain KOD1))

Sub-pathway: L-seryl-tRNA(Sec) from L-serine and tRNA(Sec)
Step 1 of 1: Serine--tRNA ligase, gene serS (TK1140), UniProt Q5JE75, EC 6.1.1.11
  tRNA(Ser) + L-serine + ATP = L-seryl-tRNA(Ser) + AMP + diphosphate + H(+) [RHEA:12292]
  tRNA(Sec) + L-serine + ATP = L-seryl-tRNA(Sec) + AMP + diphosphate + H(+) [RHEA:42580]
  Location: Cytoplasm
  Evidence for the pathway: by sequence model

Pathway: selenocysteinyl-tRNA(Sec) biosynthesis (aminoacyl-trna biosynthesis) in Thermococcus kodakarensis (strain ATCC BAA-918 / JCM 12380 / KOD1) (Pyrococcus kodakaraensis (strain KOD1)).
